Pathway: 1-deoxy-D-xylulose 5-phosphate biosynthesis
Organism: Bacteroides thetaiotaomicron (strain ATCC 29148 / DSM 2079 / JCM 5827 / CCUG 10774 / NCTC 10582 / VPI-5482 / E50)

Class: Metabolic intermediate biosynthesis

Sub-pathway: 1-deoxy-D-xylulose 5-phosphate from D-glyceraldehyde 3-phosphate and pyruvate
Step 1 of 1: 1-deoxy-D-xylulose-5-phosphate synthase, gene dxs (BT_4099), UniProt Q8A0C2, EC 2.2.1.7
  D-glyceraldehyde 3-phosphate + pyruvate + H(+) = 1-deoxy-D-xylulose 5-phosphate + CO2 [RHEA:12605]
  Cofactors: Mg(2+), thiamine diphosphate
  Evidence for the pathway: by sequence model
